A glycan

Properties
Composition: (Gal)2 (Galf)1 (Glc)3 (*)2

This glycan is (Gal)2 (Galf)1 (Glc)3 (*)2.
KEGG glycan G12637

Cross-references
GlyTouCan: G33616CC
JCGGDB: JCGG-STR017747

References
Stingele F et al. Lactobacillus helveticus Lh59 secretes an exopolysaccharide that is identical to the one produced by Lactobacillus helveticus TN-4, a presumed spontaneous mutant of Lactobacillus helveticus TY1--2. Carbohydr Res 302:197-202 (1997) PMID:9291572
